4-phenylbutyric acid (part 1 of 2)
Rattus norvegicus, Comparative Toxicogenomics Database, MeSH C075773

4-phenylbutyric acid results in decreased expression of protein:
- Atf4, Ddit3, Hspa5 (PMID 27484784)
- Apaf1 (PMID 33651226)
- Vegfa (PMID 28844859)

4-phenylbutyric acid results in increased expression of protein:
- Bax, Bcl2, Mfn2 (PMID 33651226)
- Hgf (PMID 28844859)
- Park7 (PMID 21372141)

4-phenylbutyric acid results in decreased expression of protein modified form:
- Eif2ak3, Eif2s1 (PMID 27484784)

4-phenylbutyric acid results in increased expression of mRNA:
- Hgf (PMID 28844859)
- Sod3 (PMID 21804221)

4-phenylbutyric acid affects the activity of protein:
- App (PMID 16204253)

4-phenylbutyric acid results in decreased phosphorylation of protein:
- Ddit3 (PMID 33651226)

Interactions in context:
- 4-phenylbutyric acid inhibits the reaction [AGT protein results in increased cleavage of SREBF1 protein] (PMID 25398788)
- 4-phenylbutyric acid inhibits the reaction [AGT protein results in increased expression of FN1 protein] (PMID 25398788)
- 4-phenylbutyric acid inhibits the reaction [AGT protein results in increased expression of SREBF1 mRNA] (PMID 25398788)
- 4-phenylbutyric acid inhibits the reaction [AGT protein results in increased phosphorylation of AKT1 protein] (PMID 25398788)
- 4-phenylbutyric acid inhibits the reaction [alpha-Chlorohydrin results in increased expression of APAF1 protein] (PMID 33651226)
- 4-phenylbutyric acid inhibits the reaction [6-chloro-2,3,4,9-tetrahydro-1H-carbazole-1-carboxamide results in increased expression of ATF4 mRNA] (PMID 29653943)
- 4-phenylbutyric acid inhibits the reaction [alpha-Chlorohydrin results in increased expression of ATF4 protein] (PMID 33651226)
- 4-phenylbutyric acid inhibits the reaction [[Cadmium Chloride results in increased abundance of Cadmium] which results in increased expression of ATF4 mRNA] (PMID 38001299)
- 4-phenylbutyric acid inhibits the reaction [[Cadmium Chloride results in increased abundance of Cadmium] which results in increased expression of ATF4 protein] (PMID 38001299)
- 4-phenylbutyric acid inhibits the reaction [[Lipopolysaccharides co-treated with Galactosamine] results in increased expression of ATF4 mRNA] (PMID 28844859)
- 4-phenylbutyric acid inhibits the reaction [[Lipopolysaccharides co-treated with Galactosamine] results in increased expression of ATF4 protein] (PMID 28844859)
- 4-phenylbutyric acid inhibits the reaction [Pyrazinamide results in increased expression of ATF4 protein] (PMID 28063906)
- 4-phenylbutyric acid inhibits the reaction [SIRT1 protein affects the expression of ATF4 mRNA] (PMID 29653943)
- 4-phenylbutyric acid inhibits the reaction [Streptozocin results in increased phosphorylation of ATF4 protein] (PMID 30980806)
- 4-phenylbutyric acid inhibits the reaction [tetrachlorobenzoquinone results in increased expression of ATF4 protein] (PMID 27484784)
- 4-phenylbutyric acid inhibits the reaction [Thapsigargin results in increased expression of ATF4 protein] (PMID 28844859)
- 4-phenylbutyric acid inhibits the reaction [Tunicamycin results in increased expression of ATF4 protein] (PMID 28844859)
- 4-phenylbutyric acid inhibits the reaction [[Cadmium Chloride results in increased abundance of Cadmium] which results in increased expression of ATF6 mRNA] (PMID 38001299)
- 4-phenylbutyric acid inhibits the reaction [[Cadmium Chloride results in increased abundance of Cadmium] which results in increased expression of ATF6 protein] (PMID 38001299)
- 4-phenylbutyric acid inhibits the reaction [Dibutyl Phthalate results in increased expression of ATF6 protein] (PMID 26804720)
- 4-phenylbutyric acid inhibits the reaction [Glucosamine results in increased expression of ATF6 mRNA] (PMID 20165829)
- 4-phenylbutyric acid inhibits the reaction [Streptozocin results in increased cleavage of ATF6 protein] (PMID 30980806)
- 4-phenylbutyric acid inhibits the reaction [Methamphetamine results in increased expression of ATF6B protein] (PMID 34214594)
- 4-phenylbutyric acid inhibits the reaction [Lipopolysaccharides results in increased expression of ATG5 mRNA] (PMID 37654027)
- 4-phenylbutyric acid inhibits the reaction [Lipopolysaccharides results in increased expression of ATG5 protein] (PMID 37654027)
- 4-phenylbutyric acid inhibits the reaction [alpha-Chlorohydrin results in increased expression of BAX protein] (PMID 33651226)
- 4-phenylbutyric acid inhibits the reaction [[Cadmium Chloride affects the abundance of Cadmium] which results in increased expression of BAX protein] (PMID 38001299)
- 4-phenylbutyric acid inhibits the reaction [[Cadmium Chloride results in increased abundance of Cadmium] which results in increased expression of BAX mRNA] (PMID 38001299)
- 4-phenylbutyric acid inhibits the reaction [Methamphetamine results in increased expression of BAX protein] (PMID 34214594)
- 4-phenylbutyric acid inhibits the reaction [Oxygen deficiency results in increased expression of BAX protein] (PMID 25450231)
- 4-phenylbutyric acid inhibits the reaction [Streptozocin results in increased expression of BAX protein] (PMID 30980806)
- 4-phenylbutyric acid inhibits the reaction [Methamphetamine results in increased expression of BBC3 protein] (PMID 34214594)
- 4-phenylbutyric acid inhibits the reaction [alpha-Chlorohydrin results in decreased expression of BCL2 protein] (PMID 33651226)
- 4-phenylbutyric acid inhibits the reaction [[Cadmium Chloride results in increased abundance of Cadmium] which results in decreased expression of BCL2 mRNA] (PMID 38001299)
- 4-phenylbutyric acid inhibits the reaction [[Cadmium Chloride results in increased abundance of Cadmium] which results in decreased expression of BCL2 protein] (PMID 38001299)
- 4-phenylbutyric acid inhibits the reaction [Methamphetamine results in decreased expression of BCL2 protein] (PMID 34214594)
- 4-phenylbutyric acid inhibits the reaction [Methamphetamine results in increased expression of BCL2L11 protein] (PMID 34214594)
- 4-phenylbutyric acid inhibits the reaction [Lipopolysaccharides results in increased expression of BECN1 mRNA] (PMID 37654027)
- 4-phenylbutyric acid inhibits the reaction [Lipopolysaccharides results in increased expression of BECN1 protein] (PMID 37654027)
- 4-phenylbutyric acid inhibits the reaction [Lipopolysaccharides results in increased activity of CASP1 protein] (PMID 37654027)
- 4-phenylbutyric acid inhibits the reaction [4-methyl-2,4-bis(4-hydroxyphenyl)pent-1-ene results in increased degradation of CASP12 protein] (PMID 33922211)
- 4-phenylbutyric acid inhibits the reaction [alpha-Chlorohydrin results in increased expression of and results in increased cleavage of CASP12 protein] (PMID 33651226)
- 4-phenylbutyric acid inhibits the reaction [[Cadmium Chloride results in increased abundance of Cadmium] which results in increased expression of CASP12 mRNA] (PMID 38001299)
- 4-phenylbutyric acid inhibits the reaction [[Cadmium Chloride results in increased abundance of Cadmium] which results in increased expression of CASP12 protein] (PMID 38001299)
- 4-phenylbutyric acid inhibits the reaction [4-methyl-2,4-bis(4-hydroxyphenyl)pent-1-ene results in increased activity of and results in increased cleavage of CASP3 protein] (PMID 33922211)
- 4-phenylbutyric acid inhibits the reaction [alpha-Chlorohydrin results in increased cleavage of CASP3 protein] (PMID 33651226)
- 4-phenylbutyric acid inhibits the reaction [[Cadmium Chloride results in increased abundance of Cadmium] which results in increased expression of CASP3 mRNA] (PMID 38001299)
- 4-phenylbutyric acid inhibits the reaction [[Cadmium Chloride results in increased abundance of Cadmium] which results in increased expression of CASP3 protein] (PMID 38001299)
- 4-phenylbutyric acid inhibits the reaction [cobaltous chloride results in increased activity of CASP3 protein] (PMID 21804221)
- 4-phenylbutyric acid inhibits the reaction [Methamphetamine results in increased cleavage of CASP3 protein] (PMID 34214594)
- 4-phenylbutyric acid inhibits the reaction [Oxygen deficiency results in increased expression of CASP3 protein] (PMID 25450231)
- 4-phenylbutyric acid inhibits the reaction [Streptozocin results in increased cleavage of CASP3 protein] (PMID 30980806)
- 4-phenylbutyric acid inhibits the reaction [4-methyl-2,4-bis(4-hydroxyphenyl)pent-1-ene results in increased cleavage of CASP7 protein] (PMID 33922211)
- 4-phenylbutyric acid inhibits the reaction [alpha-Chlorohydrin results in increased cleavage of CASP9 protein] (PMID 33651226)
- 4-phenylbutyric acid inhibits the reaction [6-chloro-2,3,4,9-tetrahydro-1H-carbazole-1-carboxamide results in decreased expression of COL10A1 protein] (PMID 29653943)
- 4-phenylbutyric acid inhibits the reaction [4-methyl-2,4-bis(4-hydroxyphenyl)pent-1-ene results in increased expression of DDIT3 protein] (PMID 33922211)
- 4-phenylbutyric acid inhibits the reaction [6-chloro-2,3,4,9-tetrahydro-1H-carbazole-1-carboxamide results in increased expression of DDIT3 mRNA] (PMID 29653943)
- 4-phenylbutyric acid inhibits the reaction [6-chloro-2,3,4,9-tetrahydro-1H-carbazole-1-carboxamide results in increased expression of DDIT3 protein] (PMID 29653943)
- 4-phenylbutyric acid inhibits the reaction [Acrylamide promotes the reaction [elaidic acid results in increased expression of DDIT3 protein]] (PMID 38740238)
- 4-phenylbutyric acid inhibits the reaction [[Air Pollutants results in increased abundance of Particulate Matter] which results in increased expression of DDIT3 protein] (PMID 39442789)
- 4-phenylbutyric acid inhibits the reaction [alpha-Chlorohydrin results in increased phosphorylation of DDIT3 protein] (PMID 33651226)
- 4-phenylbutyric acid inhibits the reaction [[Cadmium Chloride results in increased abundance of Cadmium] which results in increased expression of DDIT3 mRNA] (PMID 38001299)
- 4-phenylbutyric acid inhibits the reaction [[Cadmium Chloride results in increased abundance of Cadmium] which results in increased expression of DDIT3 protein] (PMID 38001299)
- 4-phenylbutyric acid inhibits the reaction [Chlormequat results in increased expression of DDIT3 protein] (PMID 34958886)
- 4-phenylbutyric acid inhibits the reaction [Dibutyl Phthalate results in increased expression of DDIT3 protein] (PMID 26804720)
- 4-phenylbutyric acid inhibits the reaction [elaidic acid promotes the reaction [Acrylamide results in increased expression of DDIT3 protein]] (PMID 38740238)
- 4-phenylbutyric acid inhibits the reaction [[Lipopolysaccharides co-treated with Galactosamine] results in increased expression of DDIT3 mRNA] (PMID 28844859)
- 4-phenylbutyric acid inhibits the reaction [Lipopolysaccharides results in increased expression of DDIT3 protein] (PMID 37654027)
- 4-phenylbutyric acid inhibits the reaction [Methamphetamine results in increased expression of DDIT3 protein] (PMID 34214594)
- 4-phenylbutyric acid inhibits the reaction [Oxygen deficiency results in increased expression of DDIT3 protein] (PMID 25450231)
- 4-phenylbutyric acid inhibits the reaction [Pyrazinamide results in increased expression of DDIT3 protein] (PMID 28063906)
- 4-phenylbutyric acid inhibits the reaction [SIRT1 protein affects the expression of DDIT3 mRNA] (PMID 29653943)
- 4-phenylbutyric acid inhibits the reaction [SIRT1 protein affects the expression of DDIT3 protein] (PMID 29653943)
- 4-phenylbutyric acid inhibits the reaction [Streptozocin results in increased expression of DDIT3 protein] (PMID 30980806)
- 4-phenylbutyric acid inhibits the reaction [tetrachlorobenzoquinone results in increased expression of DDIT3 protein] (PMID 27484784)
- 4-phenylbutyric acid inhibits the reaction [Thapsigargin results in increased expression of DDIT3 protein] (PMID 28844859)
- 4-phenylbutyric acid inhibits the reaction [Tunicamycin results in increased expression of DDIT3 protein] (PMID 28844859)
- 4-phenylbutyric acid inhibits the reaction [Streptozocin results in increased expression of DERL1 protein] (PMID 30980806)
- 4-phenylbutyric acid inhibits the reaction [alpha-Chlorohydrin results in increased expression of and results in increased phosphorylation of DNM1L protein] (PMID 33651226)
- 4-phenylbutyric acid inhibits the reaction [[Cadmium Chloride results in increased abundance of Cadmium] which results in increased expression of EIF2A mRNA] (PMID 38001299)
- 4-phenylbutyric acid inhibits the reaction [[Cadmium Chloride results in increased abundance of Cadmium] which results in increased expression of EIF2A protein] (PMID 38001299)
- 4-phenylbutyric acid inhibits the reaction [[INS co-treated with Acrylamide] results in increased phosphorylation of EIF2A protein] (PMID 38604440)
- 4-phenylbutyric acid inhibits the reaction [6-chloro-2,3,4,9-tetrahydro-1H-carbazole-1-carboxamide results in increased phosphorylation of EIF2AK3 protein] (PMID 29653943)
- 4-phenylbutyric acid inhibits the reaction [alpha-Chlorohydrin results in increased expression of and results in increased phosphorylation of EIF2AK3 protein] (PMID 33651226)
- 4-phenylbutyric acid inhibits the reaction [[Cadmium Chloride results in increased abundance of Cadmium] which results in increased expression of EIF2AK3 mRNA] (PMID 38001299)
- 4-phenylbutyric acid inhibits the reaction [[Cadmium Chloride results in increased abundance of Cadmium] which results in increased expression of EIF2AK3 protein] (PMID 38001299)
- 4-phenylbutyric acid inhibits the reaction [[INS co-treated with Acrylamide] results in increased phosphorylation of EIF2AK3 protein] (PMID 38604440)
- 4-phenylbutyric acid inhibits the reaction [Lipopolysaccharides results in increased phosphorylation of EIF2AK3 protein] (PMID 37654027)
- 4-phenylbutyric acid inhibits the reaction [Pyrazinamide results in increased phosphorylation of EIF2AK3 protein] (PMID 28063906)
- 4-phenylbutyric acid inhibits the reaction [SIRT1 protein affects the phosphorylation of EIF2AK3 protein] (PMID 29653943)
- 4-phenylbutyric acid inhibits the reaction [tetrachlorobenzoquinone results in increased expression of EIF2AK3 protein modified form] (PMID 27484784)
- 4-phenylbutyric acid affects the reaction [[Lipopolysaccharides co-treated with Galactosamine] results in decreased phosphorylation of EIF2S1 protein] (PMID 28844859)
- 4-phenylbutyric acid inhibits the reaction [6-chloro-2,3,4,9-tetrahydro-1H-carbazole-1-carboxamide results in increased phosphorylation of EIF2S1 protein] (PMID 29653943)
- 4-phenylbutyric acid inhibits the reaction [[Lipopolysaccharides co-treated with Galactosamine] results in increased expression of EIF2S1 mRNA] (PMID 28844859)
- 4-phenylbutyric acid inhibits the reaction [Methamphetamine results in increased phosphorylation of EIF2S1 protein] (PMID 34214594)
- 4-phenylbutyric acid inhibits the reaction [Pyrazinamide results in increased phosphorylation of EIF2S1 protein] (PMID 28063906)
- 4-phenylbutyric acid inhibits the reaction [SIRT1 protein affects the phosphorylation of EIF2S1 protein] (PMID 29653943)
- 4-phenylbutyric acid inhibits the reaction [tetrachlorobenzoquinone results in increased expression of EIF2S1 protein modified form] (PMID 27484784)
- 4-phenylbutyric acid inhibits the reaction [alpha-Chlorohydrin results in increased expression of and results in increased phosphorylation of ERN1 protein] (PMID 33651226)
- 4-phenylbutyric acid inhibits the reaction [[Cadmium Chloride results in increased abundance of Cadmium] which results in increased expression of ERN1 mRNA] (PMID 38001299)
- 4-phenylbutyric acid inhibits the reaction [[Cadmium Chloride results in increased abundance of Cadmium] which results in increased expression of ERN1 protein] (PMID 38001299)
- 4-phenylbutyric acid inhibits the reaction [[INS co-treated with Acrylamide] results in increased phosphorylation of ERN1 protein] (PMID 38604440)
- 4-phenylbutyric acid inhibits the reaction [Streptozocin results in increased expression of ERN1 protein modified form] (PMID 20399799)
- 4-phenylbutyric acid inhibits the reaction [Streptozocin results in increased expression of FBXO32 protein] (PMID 30980806)
- 4-phenylbutyric acid inhibits the reaction [alpha-Chlorohydrin results in increased expression of FIS1 protein] (PMID 33651226)
- 4-phenylbutyric acid inhibits the reaction [Methamphetamine results in decreased phosphorylation of FOXO3 protein] (PMID 34214594)
- 4-phenylbutyric acid inhibits the reaction [[Lipopolysaccharides co-treated with Galactosamine] results in increased activity of GPT protein] (PMID 28844859)
- 4-phenylbutyric acid inhibits the reaction [Pyrazinamide results in increased expression of GPT protein] (PMID 28063906)
- 4-phenylbutyric acid inhibits the reaction [[Lipopolysaccharides co-treated with Galactosamine] results in decreased expression of HGF mRNA] (PMID 28844859)
- 4-phenylbutyric acid inhibits the reaction [[Lipopolysaccharides co-treated with Galactosamine] results in decreased expression of HGF protein] (PMID 28844859)
- 4-phenylbutyric acid inhibits the reaction [Thapsigargin results in decreased expression of HGF mRNA] (PMID 28844859)
- 4-phenylbutyric acid inhibits the reaction [Tunicamycin results in decreased expression of HGF mRNA] (PMID 28844859)
- 4-phenylbutyric acid inhibits the reaction [Tunicamycin results in decreased expression of HGF protein] (PMID 28844859)
- 4-phenylbutyric acid inhibits the reaction [4-methyl-2,4-bis(4-hydroxyphenyl)pent-1-ene results in increased expression of HSPA5 protein] (PMID 33922211)
